A mathematical model

215. R215: imp + h2o <=> prfica
   rate = v_215()
   with v_215 = 1
216. R216: itp + h2o <=> imp + ppi
   rate = v_216()
   with v_216 = 1
217. R217: gtp + h2o => gmp + ppi
   rate = v_217()
   with v_217 = 1
218. R218: dgtp + h2o => dgmp + ppi
   rate = v_218()
   with v_218 = 1
219. R219: xtp + h2o => xmp + ppi
   rate = v_219()
   with v_219 = 1
220. R220: atp + idp <=> adp + itp
   rate = v_220()
   with v_220 = 1
221. R221: atp + gdp <=> adp + gtp
   rate = v_221()
   with v_221 = 1
222. R222: atp + dgdp <=> adp + dgtp
   rate = v_222()
   with v_222 = 1
223. R223: atp + dadp <=> adp + datp
   rate = v_223()
   with v_223 = 1
224. R224: atp + didp <=> adp + ditp
   rate = v_224()
   with v_224 = 1
225. R225: gtp + imp + asp => gdp + pi + dcamp
   rate = v_225()
   with v_225 = 1
226. R226: dcamp => fum + amp
   rate = v_226()
   with v_226 = 1
227. R227: atp => camp + ppi
   rate = v_227()
   with v_227 = 1
228. R228: gtp => cgmp + ppi
   rate = v_228()
   with v_228 = 1
229. R229: atp + pram + gly => adp + pi + gar
   rate = v_229()
   with v_229 = 1
230. R230: gtp + pyr <=> gdp + pep
   rate = v_230()
   with v_230 = 1
231. R231: dgdp + pep => dgtp + pyr
   rate = v_231()
   with v_231 = 1
232. R232: datp + pyr <=> dadp + pep
   rate = v_232()
   with v_232 = 1
233. R233: gtp + rthio => dgtp + thrds + h2o
   rate = v_233()
   with v_233 = 1
234. R234: dgmp + h2o <=> dg + pi
   rate = v_234()
   with v_234 = 1
235. R235: fthf + gar <=> thf + fgar
   rate = v_235()
   with v_235 = 1
236. R236: gmp + h2o => gsn + pi
   rate = v_236()
   with v_236 = 1
237. R237: xmp + h2o => xtsn + pi
   rate = v_237()
   with v_237 = 1
238. R238: imp + h2o => insn + pi
   rate = v_238()
   with v_238 = 1
239. R239: amp + h2o => adn + pi
   rate = v_239()
   with v_239 = 1
240. R240: damp + h2o <=> dadsn + pi
   rate = v_240()
   with v_240 = 1
241. R241: atp + xmp + gln + h2o => amp + ppi + gmp + glu
   rate = v_241()
   with v_241 = 1
242. R242: imp + nad + h2o => xmp + nadh + h
   rate = v_242()
   with v_242 = 1
243. R243: atp + amp <=> 2 adp
   rate = v_243()
   with v_243 = 1
244. R244: atp + rthio => datp + thrds + h2o
   rate = v_244()
   with v_244 = 1
245. R245: atp + fgar + gln + h2o => adp + pi + fgam + glu
   rate = v_245()
   with v_245 = 1
246. R246: atp + fgam => adp + pi + air
   rate = v_246()
   with v_246 = 1
247. R247: atp + cair + asp <=> adp + pi + saicar
   rate = v_247()
   with v_247 = 1
248. R248: saicar <=> fum + aicar
   rate = v_248()
   with v_248 = 1
249. R249: atp + hco3 + air + h => adp + pi + capri
   rate = v_249()
   with v_249 = 1
250. R250: formate + atp + aicar => prfica + adp + pi
   rate = v_250()
   with v_250 = 1
251. R251: gdp + adp <=> atp + gmp
   rate = v_251()
   with v_251 = 1
252. R252: atp + h2o => adp + pi
   rate = v_252()
   with v_252 = 1
253. R253: gtp + h2o => gdp + pi
   rate = v_253()
   with v_253 = 1
254. R254: tpp + h2o <=> ppi + pi
   rate = v_254()
   with v_254 = 1
255. R255: cbp + asp => pi + cbasp
   rate = v_255()
   with v_255 = 1
256. R256: ctp + h2o <=> utp + nh3
   rate = v_256()
   with v_256 = 1
257. R257: atp + utp + nh3 => adp + pi + ctp
   rate = v_257()
   with v_257 = 1
258. R258: atp + utp + gln + h2o => adp + pi + ctp + glu
   rate = v_258()
   with v_258 = 1
259. R259: dctp + h2o => dutp + nh3
   rate = v_259()
   with v_259 = 1
260. R260: orot5p + ppi <=> orot + prpp
   rate = v_260()
   with v_260 = 1
261. R261: atp + udp <=> adp + utp
   rate = v_261()
   with v_261 = 1
262. R262: atp + cdp <=> adp + ctp
   rate = v_262()
   with v_262 = 1
263. R263: 2 atp + gln + hco3 + h2o <=> 2 adp + pi + glu + cbp
   rate = v_263()
   with v_263 = 1
264. R264: atp + dcdp <=> adp + dctp
   rate = v_264()
   with v_264 = 1
265. R265: atp + dudp <=> adp + dutp
   rate = v_265()
   with v_265 = 1
266. R266: atp + dtdp <=> adp + dttp
   rate = v_266()
   with v_266 = 1
267. R267: utp + h2o => ump + ppi
   rate = v_267()
   with v_267 = 1
268. R268: dutp + h2o => dump + ppi
   rate = v_268()
   with v_268 = 1
269. R269: orot5p => ump + co2
   rate = v_269()
   with v_269 = 1
270. R270: atp + cmp <=> adp + cdp
   rate = v_270()
   with v_270 = 1
271. R271: atp + dcmp <=> adp + dcdp
   rate = v_271()
   with v_271 = 1
272. R272: atp + ump <=> adp + udp
   rate = v_272()
   with v_272 = 1
273. R273: thrds + nadph + h => rthio + nadp
   rate = v_273()
   with v_273 = 1
274. R274: atp + dtmp <=> adp + dtdp
   rate = v_274()
   with v_274 = 1
275. R275: atp + dump <=> adp + dudp
   rate = v_275()
   with v_275 = 1
276. R276: dump + mlthf => dhf + dtmp
   rate = v_276()
   with v_276 = 1
277. R277: ump + h2o => uri + pi
   rate = v_277()
   with v_277 = 1
278. R278: cmp + h2o => cytdn + pi
   rate = v_278()
   with v_278 = 1
279. R279: dcmp + h2o => dc + pi
   rate = v_279()
   with v_279 = 1
280. R280: dtmp + h2o => thymd + pi
   rate = v_280()
   with v_280 = 1
281. R281: ump + ppi <=> ura + prpp
   rate = v_281()
   with v_281 = 1
282. R282: thymd + pi => thym + a_2dr1p
   rate = v_282()
   with v_282 = 1
283. R283: duri + pi => ura + a_2dr1p
   rate = v_283()
   with v_283 = 1
284. R284: csn + h2o => ura + nh3
   rate = v_284()
   with v_284 = 1
285. R285: mcsn + h2o <=> thym + nh3
   rate = v_285()
   with v_285 = 1
286. R286: doroa + h2o <=> cbasp
   rate = v_286()
   with v_286 = 1
287. R287: utp + rthio => dutp + thrds + h2o
   rate = v_287()
   with v_287 = 1
288. R288: doroa + fum <=> orot + succ
   rate = v_288()
   with v_288 = 1
289. R289: ctp + rthio => dctp + thrds + h2o
   rate = v_289()
   with v_289 = 1
290. R290: atp + cmp => adp + cdp
   rate = v_290()
   with v_290 = 1
291. R291: cytdn + gtp => cmp + gdp
   rate = v_291()
   with v_291 = 1
292. R292: gtp + 3 h2o => afapdrp + 2 pi
   rate = v_292()
   with v_292 = 1
293. R293: afapdrp + h2o => daprap + formate
   rate = v_293()
   with v_293 = 1
294. R294: daprap + nadh + h => a_25adrpn + nad
   rate = v_294()
   with v_294 = 1
295. R295: daprap + nadph + h => a_25adrpn + nadp
   rate = v_295()
   with v_295 = 1
296. R296: fmnh2 + nad <=> fmn + h + nadh
   rate = v_296()
   with v_296 = 1
297. R297: pht + h2o => a_4hlt + pi
   rate = v_297()
   with v_297 = 1
298. R298: 2 pyr => aclact + co2
   rate = v_298()
   with v_298 = 1
299. R299: aclact + nadph + h => dhmbn + nadp
   rate = v_299()
   with v_299 = 1
300. R300: dhmbn => a_2oival + h2o
   rate = v_300()
   with v_300 = 1
301. R301: pant_R + nadp <=> a_2dhp + nadph + h
   rate = v_301()
   with v_301 = 1
302. R302: atp + pant_R => adp + pptn
   rate = v_302()
   with v_302 = 1
303. R303: atp + pptn + ala => amp + ppi + a_4ppan
   rate = v_303()
   with v_303 = 1
304. R304: ctp + a_4ppan + cys => cmp + ppi + a_4ppncys
   rate = v_304()
   with v_304 = 1
305. R305: atp + a_4ppan + cys => amp + ppi + a_4ppncys
   rate = v_305()
   with v_305 = 1
306. R306: a_4ppncys => pan4p + co2
   rate = v_306()
   with v_306 = 1
307. R307: atp + pan4p <=> ppi + dpcoa
   rate = v_307()
   with v_307 = 1
308. R308: atp + pim + coa => amp + ppi + pmcoa
   rate = v_308()
   with v_308 = 1
309. R309: pmcoa + ala => a_8aonn + coa + co2
   rate = v_309()
   with v_309 = 1
310. R310: sam + a_8aonn <=> amob + dann
   rate = v_310()
   with v_310 = 1
311. R311: atp + dann + co2 => adp + pi + dtbt
   rate = v_311()
   with v_311 = 1
312. R312: dtbt + 2 sam + 2 electron + h2s <=> btn + 2 met + 2 dasn
   rate = v_312()
   with v_312 = 1
313. R313: atp + btn => ppi + btamp
   rate = v_313()
   with v_313 = 1
314. R314: btamp + apoc <=> amp + hcarb
   rate = v_314()
   with v_314 = 1
315. R315: ahdt => pythp + tpp
   rate = v_315()
   with v_315 = 1
316. R316: uppg1 => copp1 + 4 co2
   rate = v_316()
   with v_316 = 1
317. R317: oxygen + 4 fe2 + 4 h => 4 fe3 + 2 h2o
   rate = v_317()
   with v_317 = 1
318. R318: 2 a_5alev => ppbng + 2 h2o
   rate = v_318()
   with v_318 = 1
319. R319: 4 ppbng + h2o => hmbil + 4 nh3
   rate = v_319()
   with v_319 = 1
320. R320: hmbil => uppg3 + h2o
   rate = v_320()
   with v_320 = 1
321. R321: uppg3 => cpp + 4 co2
   rate = v_321()
   with v_321 = 1
322. R322: 2 sam + uppg3 => 2 sahc + pc2
   rate = v_322()
   with v_322 = 1
323. R323: trnaglu + glu + atp <=> glutrna + ppi + amp
   rate = v_323()
   with v_323 = 1
324. R324: glutrna + nadph + h => aoxp + trnaglu + nadp
   rate = v_324()
   with v_324 = 1
325. R325: aoxp => a_5alev
   rate = v_325()
   with v_325 = 1
326. R326: pc2 + nad => scl + nadh + h
   rate = v_326()
   with v_326 = 1
327. R327: fe2 + scl => sheme + 2 h
   rate = v_327()
   with v_327 = 1
328. R328: co_2 + scl => 2 h + coshrdn
   rate = v_328()
   with v_328 = 1
329. R329: sam + coshrdn => sahc + cof3
   rate = v_329()
   with v_329 = 1
330. R330: ru5p => db4p + formate
   rate = v_330()
   with v_330 = 1
331. R331: copre3 + sam => copre4 + sahc
   rate = v_331()
   with v_331 = 1
332. R332: copre4 + sam => copre5a + sahc
   rate = v_332()
   with v_332 = 1
333. R333: copre5a + h2o => copre5b + acald
   rate = v_333()
   with v_333 = 1
334. R334: copre5b + sam + h => sahc + copre6
   rate = v_334()
   with v_334 = 1
335. R335: copre6 + nadph + h => codhpre6 + nadp
   rate = v_335()
   with v_335 = 1
336. R336: codhpre6 + sam => copre7 + sahc
   rate = v_336()
   with v_336 = 1
337. R337: copre7 + sam => copre8 + sahc + co2
   rate = v_337()
   with v_337 = 1
338. R338: copre8 => cobya
   rate = v_338()
   with v_338 = 1
339. R339: cobya + 2 gln + 2 atp + 2 h2o => co2dam + 2 glu + 2 adp + 2 pi
   rate = v_339()
   with v_339 = 1
340. R340: sam + pc2 => sahc + pre3a + h
   rate = v_340()
   with v_340 = 1
341. R341: aribau + db4p => dmlz + 2 h2o + pi
   rate = v_341()
   with v_341 = 1
342. R342: sam + pre3b => sahc + pre4
   rate = v_342()
   with v_342 = 1
343. R343: sam + pre4 => sahc + pre5
   rate = v_343()
   with v_343 = 1
344. R344: pre6a + nadph + h => pre6b + nadp
   rate = v_344()
   with v_344 = 1
345. R345: hybyr + 2 gln + 2 atp + 2 h2o => hgbam + 2 pi + 2 glu + 2 adp
   rate = v_345()
   with v_345 = 1
346. R346: hgbam + co_2 + atp + h2o => co2dam + pi + adp + h
   rate = v_346()
   with v_346 = 1
347. R347: acobda + 4 gln + 4 atp + 4 h2o => acobh + 4 glu + 4 pi + 4 adp
   rate = v_347()
   with v_347 = 1
348. R348: atp + acobh + apol <=> adp + pi + adocbi
   rate = v_348()
   with v_348 = 1
349. R349: acobh + applp + atp => adocbip + adp + pi
   rate = v_349()
   with v_349 = 1
350. R350: agdpcbi + rbz => VitB12 + gmp
   rate = v_350()
   with v_350 = 1
351. R351: 2 dmlz => ribflv + aribau
   rate = v_351()
   with v_351 = 1
352. R352: ctp + ribflv => cdp + fmn
   rate = v_352()
   with v_352 = 1
353. R353: sald + cys => smtc + h2o + 2 h
   rate = v_353()
   with v_353 = 1
354. R354: nadh + h + smtc => a_2secys + nad
   rate = v_354()
   with v_354 = 1
355. R355: a_2secys + h2o + h => nh3 + pyr + COM
   rate = v_355()
   with v_355 = 1
356. R356: a_3dhq + 2 h + nh3 => 4 h2o + a_4abz
   rate = v_356()
   with v_356 = 1
357. R357: a_4abz + prpp => rfab + co2 + ppi + h
   rate = v_357()
   with v_357 = 1
358. R358: adn + pi => ade + r1p
   rate = v_358()
   with v_358 = 1
359. R359: dpcoa + atp => adp + coa
   rate = v_359()
   with v_359 = 1
360. R360: mthp + h2 => dhmtpz
   rate = v_360()
   with v_360 = 1
361. R361: s_lac + gtp => a_2plac + gdp
   rate = v_361()
   with v_361 = 1
362. R362: fmn + atp => ppi + fad
   rate = v_362()
   with v_362 = 1
363. R363: a_5aprau + h2o => aribau + pi
   rate = v_363()
   with v_363 = 1
364. R364: nmn + dmbz => pardb + h + nic
   rate = v_364()
   with v_364 = 1
365. R365: pardb + h2o => rbz + pi
   rate = v_365()
   with v_365 = 1
366. R366: 2 co2dam + fmnh2 => 2 co1dam + fmn + 2 h
   rate = v_366()
   with v_366 = 1
367. R367: co1dam + atp <=> acobda + tpp
   rate = v_367()
   with v_367 = 1
368. R368: adocbip + gtp => agdpcbi + ppi
   rate = v_368()
   with v_368 = 1
369. R369: a_25adrpn + h2o => a_5aprau + nh3
   rate = v_369()
   with v_369 = 1
370. R370: r5p + g3p + gln <=> glu + 3 h2o + pi + pyr5p
   rate = v_370()
   with v_370 = 1
371. R371: dadp + thrds + h2o => rthio + adp
   rate = v_371()
   with v_371 = 1
372. R372: cof3 + 2 h <=> copre3
   rate = v_372()
   with v_372 = 1
373. R373: pc2 + ni2 + 2 gln + 3 h => cof430 + 2 glu + h2o
   rate = v_373()
   with v_373 = 1
374. R374: nad + a_1hydtc <=> a_2oxsub + co2 + nadh + h
   rate = v_374()
   with v_374 = 1
375. R375: a_2oxsub => a_7oxhep + co2
   rate = v_375()
   with v_375 = 1
376. R376: a_7mrhpt + thr + atp => a_7merhthr + adp + pi
   rate = v_376()
   with v_376 = 1
377. R377: a_7oxhep + 2 h + h2s => a_7mrhpt + h2o
   rate = v_377()
   with v_377 = 1
378. R378: a_7merhthr + atp => cob + adp
   rate = v_378()
   with v_378 = 1
379. R379: Pimeloyl__acp_ + ala <=> a_8aonn + ACP + co2
   rate = v_379()
   with v_379 = 1
380. R380: gtp + h2o => a_78dnpt3p + formate
   rate = v_380()
   with v_380 = 1
381. R381: a_78dnpt3p + h2o => dnptp + ppi
   rate = v_381()
   with v_381 = 1
382. R382: dnptp + h2o => dnpt + pi
   rate = v_382()
   with v_382 = 1
383. R383: dnpt => Glycald + a_2a4h78dnpt
   rate = v_383()
   with v_383 = 1
384. R384: rfab + a_2a4h78dnpt => a_78hptab5p + ppi + 2 h
   rate = v_384()
   with v_384 = 1
385. R385: a_78hptab5p + 2 h => a_78dptr5p
   rate = v_385()
   with v_385 = 1
386. R386: a_78dptr5p + h2o => a_78dptapr + pi
   rate = v_386()
   with v_386 = 1
387. R387: a_78dptapr + prpp => a_78dptf5p + ppi
   rate = v_387()
   with v_387 = 1
388. R388: a_78dptf5p + atp => a_78dptftp + amp
   rate = v_388()
   with v_388 = 1
389. R389: a_78dptftp + a_2hydoxglu => dm78dhmpt + ppi
   rate = v_389()
   with v_389 = 1
390. R390: a_2hydoxglu + fad <=> a_2oxglu + fadh2
   rate = v_390()
   with v_390 = 1
391. R391: dm78dhmpt + 2 sam => dhmpt + 2 sahc
   rate = v_391()
   with v_391 = 1
392. R392: dhmpt + h + nadph => thmpt + nadp
   rate = v_392()
   with v_392 = 1
393. R393: thr + atp => adp + thr3p
   rate = v_393()
   with v_393 = 1
394. R394: thr3p => applp + co2
   rate = v_394()
   with v_394 = 1
395. R395: gtp + h2o => cPMP + ppi
   rate = v_395()
   with v_395 = 1
396. R396: cPMP + 2 h2s => mbpt + 2 h2o
   rate = v_396()
   with v_396 = 1
397. R397: ambpt + mobd <=> mocof + amp + h2o
   rate = v_397()
   with v_397 = 1
398. R398: atp + mbpt <=> ppi + ambpt
   rate = v_398()
   with v_398 = 1
399. R399: atp + nad <=> adp + nadp
   rate = v_399()
   with v_399 = 1
400. R400: atp + nmn + h <=> ppi + nad
   rate = v_400()
   with v_400 = 1
401. R401: atp + nicrnt <=> ppi + dnad
   rate = v_401()
   with v_401 = 1
402. R402: nmn + h2o + h => rnam + pi
   rate = v_402()
   with v_402 = 1
403. R403: nicrnt + h2o => nicrns + pi
   rate = v_403()
   with v_403 = 1
404. R404: quln + prpp + h => nicrnt + ppi + co2
   rate = v_404()
   with v_404 = 1
405. R405: iasp + dhap => quln + 2 h2o + pi
   rate = v_405()
   with v_405 = 1
406. R406: asp + nadp => iasp + nadph + h
   rate = v_406()
   with v_406 = 1
407. R407: asp + nad => iasp + nadh + h
   rate = v_407()
   with v_407 = 1
408. R408: dhf + nadph + h <=> thf + nadp
   rate = v_408()
   with v_408 = 1
409. R409: formate + thf + atp => fthf + adp + pi
   rate = v_409()
   with v_409 = 1
410. R410: atp + a_4ahmmp => adp + a_4ampm
   rate = v_410()
   with v_410 = 1
411. R411: a_4ampm + atp => a_2mahmp + adp
   rate = v_411()
   with v_411 = 1
412. R412: atp + hemt => adp + a_4mpetz
   rate = v_412()
   with v_412 = 1
413. R413: a_2mahmp + a_4mpetz => ppi + thmmp
   rate = v_413()
   with v_413 = 1
414. R414: atp + thmmp => adp + thpp
   rate = v_414()
   with v_414 = 1
415. R415: air + sam => a_4ahmmp + dasn + met + formate + co
   rate = v_415()
   with v_415 = 1
416. R416: g3p + pyr => hemt
   rate = v_416()
   with v_416 = 1
417. R417: mocof + gtp => ppi + mgdnt + h
   rate = v_417()
   with v_417 = 1
418. R418: a_2oival + fald => a_2dhp
   rate = v_418()
   with v_418 = 1
419. R419: a_3pser + trnacys + atp => pstrna + ppi + amp
   rate = v_419()
   with v_419 = 1
420. R420: pstrna + h2s => cystrna + pi
   rate = v_420()
   with v_420 = 1
421. R421: atp + cys + trnacys <=> amp + ppi + cystrna
   rate = v_421()
   with v_421 = 1
422. R422: atp + met + trnamet => amp + ppi + trnametyl
   rate = v_422()
   with v_422 = 1
423. R423: atp + val + trnaval => amp + ppi + valtrna
   rate = v_423()
   with v_423 = 1
424. R424: atp + leu + trnaleu => amp + ppi + trnaleucyl
   rate = v_424()
   with v_424 = 1
425. R425: atp + ile + trnaile => amp + ppi + iletrna
   rate = v_425()
   with v_425 = 1
426. R426: trnaglnyl + gln + atp + h2o => trnaglmn + glu + adp + pi
   rate = v_426()
   with v_426 = 1
427. R427: atp + lys + trnalys => amp + ppi + trnalysyl
   rate = v_427()
   with v_427 = 1
428. R428: atp + arg + trnaarg => amp + ppi + argtrna
   rate = v_428()
   with v_428 = 1
429. R429: atp + trnapro + pro => amp + ppi + protrna
   rate = v_429()
   with v_429 = 1
430. R430: atp + his + trnahis => amp + ppi + histrna
   rate = v_430()
   with v_430 = 1
431. R431: atp + phe + trnaphe => amp + ppi + phetrna
   rate = v_431()
   with v_431 = 1
432. R432: atp + tyr + trnatyr => amp + ppi + tyrtrna
   rate = v_432()
   with v_432 = 1
433. R433: atp + trp + trnatrp => amp + ppi + trptrna
   rate = v_433()
   with v_433 = 1
434. R434: atp + ala + trnaala => amp + ppi + trnaalanyl
   rate = v_434()
   with v_434 = 1
435. R435: trnaasp + asp + atp => asptrna + ppi + amp
   rate = v_435()
   with v_435 = 1
436. R436: asntrna + gln + atp + h2o => trnaasnyl + glu + adp + pi
   rate = v_436()
   with v_436 = 1
437. R437: atp + gly + trnagly => amp + ppi + glytrna
   rate = v_437()
   with v_437 = 1
438. R438: atp + thr + trnathr => amp + ppi + thrtrna
   rate = v_438()
   with v_438 = 1
439. R439: atp + ser + trnaser => amp + ppi + sertrna
   rate = v_439()
   with v_439 = 1
440. R440: atp + ser + trnasec => amp + ppi + trnaseryl
   rate = v_440()
   with v_440 = 1
441. R441: alac_S => actn_R + co2
   rate = v_441()
   with v_441 = 1
442. R442: cof420 + h2 <=> cof420h2
   rate = v_442()
   with v_442 = 1
443. R443: atp + gln + trnagln <=> amp + ppi + trnaglnyl
   rate = v_443()
   with v_443 = 1
444. R444: trnaasn + atp + asn <=> trnaasnyl + ppi + amp
   rate = v_444()
   with v_444 = 1
445. R445: 2 nadph + 2 h + metsela => 2 nadp + 2 h2o + mthsel
   rate = v_445()
   with v_445 = 1
446. R446: selt + 3 nadph + 5 h => seld + 3 nadp + 3 h2o
   rate = v_446()
   with v_446 = 1
447. R447: shcys + a_5mthg_e => semth + mthg_e
   rate = v_447()
   with v_447 = 1
448. R448: atp + seld + h2o <=> amp + pi + selp
   rate = v_448()
   with v_448 = 1
449. R449: trnapseryl + selp + h2o <=> trnaselcys + pi
   rate = v_449()
   with v_449 = 1
450. R450: sama + cadv => a_5mta + apcad + h
   rate = v_450()
   with v_450 = 1
451. R451: trnaseryl + atp => trnapseryl + adp
   rate = v_451()
   with v_451 = 1
452. R452: trnaseryl + selp => trnaselcys + pi
   rate = v_452()
   with v_452 = 1
453. R453: atp + semth + trnamet => amp + ppi + trnaselmet
   rate = v_453()
   with v_453 = 1
454. R454: hmgcoa + 2 nadph + 2 h => mev_R + coa + 2 nadp
   rate = v_454()
   with v_454 = 1
455. R455: atp + mev_R => adp + a_5pmev
   rate = v_455()
   with v_455 = 1
456. R456: ipdp <=> dmpp
   rate = v_456()
   with v_456 = 1
457. R457: dmpp + ipdp => ppi + grdp
   rate = v_457()
   with v_457 = 1
458. R458: ttfdp + ipdp => ppi + ggdp
   rate = v_458()
   with v_458 = 1
459. R459: grdp + ipdp => ppi + ttfdp
   rate = v_459()
   with v_459 = 1
460. R460: ttfdp + 8 ipdp => tcudp + 8 ppi
   rate = v_460()
   with v_460 = 1
461. R461: atp + a_5pmev => adp + a_5dpmev
   rate = v_461()
   with v_461 = 1
462. R462: a_5dpmev + atp => adp + pi + ipdp + co2
   rate = v_462()
   with v_462 = 1
463. R463: tcpl + nad => claald + nadh + h
   rate = v_463()
   with v_463 = 1
464. R464: ccpl + nad => ccald + nadh + h
   rate = v_464()
   with v_464 = 1
465. R465: actyn + fdxrd + 2 h + atp + h2o => c2h4 + fdox + adp + pi
   rate = v_465()
   with v_465 = 1
466. R466: a_24dnt => dhamt
   rate = v_466()
   with v_466 = 1
467. R467: hmnapth + nad => napthah + nadh + h
   rate = v_467()
   with v_467 = 1
468. R468: napthm + nad => naptal + nadh + h
   rate = v_468()
   with v_468 = 1
469. R469: dhap => pi + mglyx
   rate = v_469()
   with v_469 = 1
470. R470: mglyx + fpp => dkfp + g3p
   rate = v_470()
   with v_470 = 1
471. R471: atp + pyr + h2o => amp + pep + pi
   rate = v_471()
   with v_471 = 1
472. R472: 2 accoa <=> coa + aacoa
   rate = v_472()
   with v_472 = 1
473. R473: actn + coa <=> amp + accoa
   rate = v_473()
   with v_473 = 1
474. R474: pyr + coa => accoa + formate
   rate = v_474()
   with v_474 = 1
475. R475: gln + f6p => glu + gam6p
   rate = v_475()
   with v_475 = 1
476. R476: gam6p => gam1p
   rate = v_476()
   with v_476 = 1
477. R477: utp + nagn1p => ppi + uacgam
   rate = v_477()
   with v_477 = 1
478. R478: accoa + gam1p => coa + nagn1p
   rate = v_478()
   with v_478 = 1
479. R479: uacgam + h2o => acmana + udp
   rate = v_479()
   with v_479 = 1
480. R480: uacmam + 2 nad + h2o => uacmau + 2 nadh + 2 h
   rate = v_480()
   with v_480 = 1
481. R481: aclact <=> actn_R + co2
   rate = v_481()
   with v_481 = 1
482. R482: a_2hethpp + pyr => aclact + thpp
   rate = v_482()
   with v_482 = 1
483. R483: 2 pyr => alac_S + co2
   rate = v_483()
   with v_483 = 1
484. R484: atp + itcn + coa <=> adp + pi + itcncoa
   rate = v_484()
   with v_484 = 1
485. R485: r2mm => a_2mm + h2o
   rate = v_485()
   with v_485 = 1
486. R486: man6p <=> man1p
   rate = v_486()
   with v_486 = 1
487. R487: fc1p => dhap + lacald
   rate = v_487()
   with v_487 = 1
488. R488: udp_glu <=> udpDgal
   rate = v_488()
   with v_488 = 1
489. R489: formate + nad => h + co2 + nadh
   rate = v_489()
   with v_489 = 1
490. R490: dgly + nad <=> hpyr + nadh + h
   rate = v_490()
   with v_490 = 1
491. R491: glyclt + nad <=> glx + nadh + h
   rate = v_491()
   with v_491 = 1
492. R492: utp + g1p <=> ppi + udp_glu
   rate = v_492()
   with v_492 = 1
493. R493: padn + coa <=> amp + ppcoa
   rate = v_493()
   with v_493 = 1
494. R494: ppi + padn => atp + prnoate
   rate = v_494()
   with v_494 = 1
495. R495: atp + prnoate + coa <=> adp + pi + ppcoa
   rate = v_495()
   with v_495 = 1
496. R496: uacgam => uacmam
   rate = v_496()
   with v_496 = 1
497. R497: f6p => man1p
   rate = v_497()
   with v_497 = 1
498. R498: man1p + gtp => gdpman + ppi
   rate = v_498()
   with v_498 = 1
499. R499: accoa + h2o + aacoa => coa + hmgcoa
   rate = v_499()
   with v_499 = 1
500. R500: oxa => co2 + formate
   rate = v_500()
   with v_500 = 1
501. R501: acald + nad + coa => nadh + h + accoa
   rate = v_501()
   with v_501 = 1
502. R502: accoa + h2o + oaa => coa + cit
   rate = v_502()
   with v_502 = 1
503. R503: cacn + h2o => icit
   rate = v_503()
   with v_503 = 1
504. R504: icit + 2 nadp => co2 + 2 nadph + a_2oxglu
   rate = v_504()
   with v_504 = 1
505. R505: amy + pi <=> amy + g1p
   rate = v_505()
   with v_505 = 1
506. R506: amy + g1p => glycogen + pi
   rate = v_506()
   with v_506 = 1
507. R507: udp_glu => glycogen + udp
   rate = v_507()
   with v_507 = 1
508. R508: glycogen + h2o => glc
   rate = v_508()
   with v_508 = 1
509. R509: accoa + bcoa <=> coa + ohcoa
   rate = v_509()
   with v_509 = 1
510. R510: dhap + nadh + h => glyc1p + nad
   rate = v_510()
   with v_510 = 1
511. R511: dhap + nadph + h => nadp + glyc1p
   rate = v_511()
   with v_511 = 1
512. R512: glyc1p + ggdp => ppi + ggrglyc1p
   rate = v_512()
   with v_512 = 1
513. R513: ggdp + 7 ipdp => 7 ppi + tthcudp
   rate = v_513()
   with v_513 = 1
514. R514: ggrglyc1p + ggdp => ppi + a_23gglyc1p
   rate = v_514()
   with v_514 = 1
515. R515: ctp + a_23gglyc1p => ppi + CDP_archaeol
   rate = v_515()
   with v_515 = 1
516. R516: co2_e <=> co2
   rate = v_516()
   with v_516 = 1
517. R517: co_2_e + atp + h2o <=> co_2 + adp + pi
   rate = v_517()
   with v_517 = 1
518. R518: cys_e + h_e <=> cys + h
   rate = v_518()
   with v_518 = 1
519. R519: h2s_e <=> h2s
   rate = v_519()
   with v_519 = 1
520. R520: h2_e <=> h2
   rate = v_520()
   with v_520 = 1
521. R521: ind3ac + h => ind3ac_e + h_e
   rate = v_521()
   with v_521 = 1
522. R522: Fe3_e + atp + h2o => fe3 + adp + pi
   rate = v_522()
   with v_522 = 1
523. R524: Fe3_e <=> fe3
   rate = v_523()
   with v_523 = 1
524. R526: h2o + atp + mg2_e => adp + mg2 + pi
   rate = v_524()
   with v_524 = 1
525. R527: nh4_e <=> nh4
   rate = v_525()
   with v_525 = 1
526. R528: ch4 => ch4_e
   rate = v_526()
   with v_526 = 1
527. R529: mo_e + atp + h2o => mo + adp + pi
   rate = v_527()
   with v_527 = 1
528. R530: atp + mobd_e + h2o => adp + pi + mobd
   rate = v_528()
   with v_528 = 1
529. R531: ni2_e <=> ni2
   rate = v_529()
   with v_529 = 1
530. R532: n2_e => n2
   rate = v_530()
   with v_530 = 1
531. R533: na_e + pro_e => na + pro
   rate = v_531()
   with v_531 = 1
532. R534: selnt_e => selt
   rate = v_532()
   with v_532 = 1
533. R535: na_e + h_e => na + h
   rate = v_533()
   with v_533 = 1
534. R536: h_e + so3_e => h + so3
   rate = v_534()
   with v_534 = 1
535. R537: h2o + atp + so4_e => adp + so4 + pi
   rate = v_535()
   with v_535 = 1
536. R538: h2o_e <=> h2o
   rate = v_536()
   with v_536 = 1
537. R539: pi_e <=> pi
   rate = v_537()
   with v_537 = 1
538. R540: urea <=> urea_e
   rate = v_538()
   with v_538 = 1
539. R541: mtr1p => mtr1p_e
   rate = v_539()
   with v_539 = 1
540. R542: oxygen_e <=> oxygen
   rate = v_540()
   with v_540 = 1
541. R543: acetate_e + h_e => acetate + h
   rate = v_541()
   with v_541 = 1
542. R544: ala_e + na_e => ala + na
   rate = v_542()
   with v_542 = 1
543. R545: fe2_e => fe2
   rate = v_543()
   with v_543 = 1
544. R546: so4_e => so4
   rate = v_544()
   with v_544 = 1
545. R547: hco3_e + atp + h2o => hco3 + adp + pi
   rate = v_545()
   with v_545 = 1
546. R548: csn_e + h_e => csn + h
   rate = v_546()
   with v_546 = 1
547. R549: pro_e => pro
   rate = v_547()
   with v_547 = 1
548. R550: w_e => w
   rate = v_548()
   with v_548 = 1
549. R551: xan_e + ura_e => xan + ura
   rate = v_549()
   with v_549 = 1
550. R552: dasn => dasn_e
   rate = v_550()
   with v_550 = 1
551. R553: a_2plac_e => a_2plac
   rate = v_551()
   with v_551 = 1
552. R554: btn_e + h_e => btn + h
   rate = v_552()
   with v_552 = 1
553. R555: a_1hydtc_e => a_1hydtc
   rate = v_553()
   with v_553 = 1
554. R556: amob => amob_e
   rate = v_554()
   with v_554 = 1
555. R557: rbz <=> rbz_e
   rate = v_555()
   with v_555 = 1
556. R558: Glycald => Glycald_e
   rate = v_556()
   with v_556 = 1
557. R559: lys => lys_e
   rate = v_557()
   with v_557 = 1
558. R560: nh3_e <=> nh3
   rate = v_558()
   with v_558 = 1
559. R561: formate_e <=> formate
   rate = v_559()
   with v_559 = 1
560. R562: ala_e <=> ala
   rate = v_560()
   with v_560 = 1
561. R563: cd2 + atp + h2o => cd2_e + adp + pi
   rate = v_561()
   with v_561 = 1
562. R564: pim_e <=> pim
   rate = v_562()
   with v_562 = 1
563. R565: 0.22 rna + 0.0344 dna + 0.6097 protein + 0.0034 glycogen + 30 atp + 0.0243 Soluble_pools + 0.1009 phosphoplipid => biomass + 30 adp + 30 pi
   rate = v_563()
   with v_563 = 1
564. R566: 0.504 dgtp + 1.075 datp + 0.571 dctp + 1.093 dttp => dna + 3.242 ppi
   rate = v_564()
   with v_564 = 1
565. R567: 20.8 accoa + 1.95 g3p + 0.65 ser + 44.2 atp + 38.35 nadh + 0.8 CDP_archaeol => 20.8 coa + 44.2 adp + 0.65 co2 + phosphoplipid + 38.35 nad
   rate = v_565()
   with v_565 = 1
566. R568: 0.77 gly + 0.96 ala + 0.67 val + 0.85 leu + 0.44 ile + 0.46 ser + 0.48 thr + 0.3 phe + 0.01 trp + 0.26 tyr + 0.15 cys + 0.22 met + 0.54 lys + 0.46 arg + 0.16 his + 0.46 asp + 0.52 glu + 0.46 asn + 0.52 gln + 0.34 pro => protein
   rate = v_566()
   with v_566 = 1
567. R569: 0.789 utp + 0.708 ctp + 0.82 atp + 0.783 gtp => rna + 3.107 ppi
   rate = v_567()
   with v_567 = 1
568. R570: 0.0012 cof430 + 0.0126 ptrc + 0.0055 spermn + 0.0014 cof420 + 0.0022 cof420_0 + 0.0017 cof420_1 + 0.0012 cof420_3 + 0.0032 amp + 0.0034 cob + 0.0012 sheme + 0.0007 VitB12 + 0.0014 coa + 0.0017 nad + 0.0017 nadh + 0.0015 nadp + 0.0015 nadph + 0.0045 btn + 0.0029 ribflv + 0.0072 COM + 0.001 thmpt => Soluble_pools
   rate = v_568()
   with v_568 = 1
569. R571: biomass => biomass_e
   rate = v_569()
   with v_569 = 1

This is Goyal2014 - Genome-scale metabolic model of M.maripaludis S2 (BioModels MODEL1304120000).



Constraint-based genome-scale Metabolic Model of Methanococcus maripaludis S2 (part 2 of 2)